MNXR94711: L PipecolateNADP 2 oxidoreductase

Reaction: H(+) + NADPH + Delta(1)-piperideine-2-carboxylate = NADP(+) + L-pipecolate
Mass and charge balanced.
Compounds:
- H(+) (MNXM1; mnx:PROTON), H, charge 1, SMILES [H+]
- NADPH (MNXM738702; chebi:57783), C21H26N7O17P3, charge -4, SMILES NC(=O)C1=CN([C@@H]2O[C@H](COP(=O)([O-])OP(=O)([O-])OC[C@H]3O[C@@H](N4C=NC5=C4N=CN=C5N)[C@H](OP(=O)([O-])[O-])[C@@H]3O)[C@@H](O)[C@H]2O)C=CC1
- Delta(1)-piperideine-2-carboxylate (MNXM911; chebi:77631), C6H9NO2, charge 0, SMILES O=C([O-])C1=[NH+]CCCC1
- NADP(+) (MNXM5; chebi:58349), C21H25N7O17P3, charge -3, SMILES NC(=O)C1=CC=C[N+]([C@@H]2O[C@H](COP(=O)([O-])OP(=O)([O-])OC[C@H]3O[C@@H](N4C=NC5=C4N=CN=C5N)[C@H](OP(=O)([O-])[O-])[C@@H]3O)[C@@H](O)[C@H]2O)=C1
- L-pipecolate (MNXM684; chebi:61185), C6H11NO2, charge 0, SMILES O=C([O-])[C@@H]1CCCC[NH2+]1
EC numbers: 1.5.1.1 (1-piperideine-2-carboxylate/1-pyrroline-2-carboxylate reductase [NAD(P)H]); 1.5.1.21 (1-piperideine-2-carboxylate/1-pyrroline-2-carboxylate reductase (NADPH)); 1.5.1.25 (thiomorpholine-carboxylate dehydrogenase); 1.5.1.49 (1-pyrroline-2-carboxylate reductase [NAD(P)H])

The same reaction in each source database:
- BiGG 1PPDCRc (L PipecolateNADP 2 oxidoreductase): Nicotinamide adenine dinucleotide phosphate + L-pipecolic acid; piperidine-2-carboxylic acid = H+ + Nicotinamide adenine dinucleotide phosphate - reduced + Delta1-Piperideine-2-carboxylate
- KEGG R02203 (L-pipecolate:NADP+ 2-oxidoreductase): L-Pipecolate + NADP+ <=> Delta1-Piperideine-2-carboxylate + NADPH + H+
- MetaCyc RXN-19250: L-pipecolate + NADP+ <= 1-piperideine-2-carboxylate + NADPH + 2 H+
- Rhea 12524: L-pipecolate + NADP(+) = Delta(1)-piperideine-2-carboxylate + NADPH + H(+)
- SABIO-RK 2175: NADP+ + L-Pipecolate = H+ + NADPH + delta1-Piperideine-2-carboxylate
- ModelSEED rxn01579 (L-Pipecolate:NADP+ 2-oxidoreductase; 1,2-didehydropipecolate reductase; 1,2-didehydropipecolic reductase; L-pipecolate:NADP+ 2-oxidoreductase; P2C reductase; R02203; delta1-piperideine-2-carboxylate reductase): NADP + L-Pipecolate = NADPH + H+ + delta1-Piperideine-2-carboxylate
- VMH 1PPDCRy: Nicotinamide adenine dinucleotide phosphate + L-pipecolic acid => Nicotinamide adenine dinucleotide phosphate - reduced + h + 1-piperideine-2-carboxylate
